Target: HEPH
Organism: Homo sapiens
Identifier: Q9BQS7
Protein name: Hephaestin

Regulation collected from pathway and interaction resources:
1. CDX2 (Homeobox protein CDX-2) induces transcription of HEPH [ExTRI, GEREDB, NTNU.Curated, TRRUST, DoRothEA confidence D; PMID 15825077]

Intercellular roles and location: cell surface, intracellular, plasma membrane, plasma membrane transmembrane, transmembrane